Curated chemical-gene interactions, Comparative Toxicogenomics Database
Organism: Mus musculus

The compound results in increased expression of protein:
- Atg5, Bax, Casp3, Ddit3, Dnm1l, Gpt, Hspa5 (PMID 39299507)
- Abcc4, Cyp3a11, Slc22a1, Slc22a2, Slc22a5, Slc22a8 (PMID 22173200)

The compound results in decreased expression of protein:
- Cyp2e1, Slc22a12 (PMID 22173200)
- Mfn2, Opa1 (PMID 39299507)

The compound results in increased expression of mRNA:
- Abcc4, Slc22a2, Slc2a9 (PMID 22173200)

The compound results in decreased expression of mRNA:
- Slc22a1, Slc22a4, Slc22a8 (PMID 22173200)

The compound results in decreased activity of protein:
- Cat (PMID 39299507)

Interactions in context:
- [4-phenylbutyric acid co-treated with the compound] results in increased expression of BCL2 protein (PMID 39299507)
- 4-phenylbutyric acid inhibits the reaction [the compound results in increased expression of CASP3 protein] (PMID 39299507)
- 4-phenylbutyric acid inhibits the reaction [the compound results in decreased activity of CAT protein] (PMID 39299507)
- 4-phenylbutyric acid inhibits the reaction [the compound results in increased expression of DDIT3 protein] (PMID 39299507)
- 4-phenylbutyric acid inhibits the reaction [the compound results in increased expression of DNM1L protein] (PMID 39299507)
- 4-phenylbutyric acid inhibits the reaction [the compound results in increased expression of GPT protein] (PMID 39299507)
- 4-phenylbutyric acid inhibits the reaction [the compound results in increased expression of HSPA5 protein] (PMID 39299507)
- 4-phenylbutyric acid inhibits the reaction [the compound results in decreased expression of MFN2 protein] (PMID 39299507)
- 4-phenylbutyric acid inhibits the reaction [the compound results in decreased expression of OPA1 protein] (PMID 39299507)

Effects on cell and tissue processes:
- 4-phenylbutyric acid inhibits the reaction [the compound results in increased apoptotic process], in Liver (PMID 39299507)
- the compound results in increased apoptotic process, in Liver (PMID 39299507)
- the compound affects channel activity, in Mitochondria, Liver, Mitochondrial Membranes (PMID 39299507)
- the compound affects glutathione metabolic process, in Liver (PMID 39299507)
- [the compound affects glutathione metabolic process] which results in decreased abundance of Glutathione, in Liver (PMID 39299507)
- 4-phenylbutyric acid inhibits the reaction [[the compound results in increased lipid oxidation] which results in increased abundance of Malondialdehyde], in Liver (PMID 39299507)
- the compound results in increased lipid oxidation, in Liver (PMID 39299507)
- [the compound results in increased lipid oxidation] which results in increased abundance of Malondialdehyde, in Liver (PMID 39299507)
- 4-phenylbutyric acid inhibits the reaction [[the compound results in increased reactive oxygen species metabolic process] which results in increased abundance of Reactive Oxygen Species], in Mitochondria, Liver (PMID 39299507)
- the compound results in increased reactive oxygen species metabolic process, in Mitochondria, Liver (PMID 39299507)
- [the compound results in increased reactive oxygen species metabolic process] which results in increased abundance of Reactive Oxygen Species, in Liver, Mitochondria (PMID 39299507)
- 4-phenylbutyric acid inhibits the reaction [the compound results in decreased superoxide dismutase activity], in Liver (PMID 39299507)
- the compound results in decreased superoxide dismutase activity, in Liver (PMID 39299507)

Compound: Ficusin (MeSH D005363)
